Organism: Homo sapiens

Regulation collected from pathway and interaction resources:
1. NFKB1 (Nuclear factor NF-kappa-B p105 subunit) induces transcription of [this gene product] [TransmiR; PMID 23646886]
2. RELA (Transcription factor p65) represses transcription of [this gene product] [TransmiR; PMID 24882622]
3. TGFB1 (Transforming growth factor beta-1 proprotein) induces transcription of [this gene product] [TransmiR; PMID 20705240]

Target: hsa-miR-509
Identifier: MIMAT0002881